Reaction: (gibberellin-1),2-oxoglutarate:oxygen oxidoreductase (2beta-hydroxylating)
KEGG reaction R03809

## Equation
Gibberellin A20 + 2-Oxoglutarate + Oxygen <=> Gibberellin A29 + Succinate + CO2

## Compounds
- Oxygen (C00007, O2)
- CO2 (C00011, CO2)
- 2-Oxoglutarate (C00026, C5H6O5)
- Succinate (C00042, C4H6O4)
- Gibberellin A20 (C02035, C19H24O5)
- Gibberellin A29 (C06096, C19H24O6)

## Substrate-product pairs
- Gibberellin A20 / Gibberellin A29 (RC00478)

## Pathways
- Diterpenoid biosynthesis (map00904)

## Enzymes
- gibberellin 2beta-dioxygenase (EC 1.14.11.13)

## Orthologs
- gibberellin 2beta-dioxygenase (GA2ox, K04125): Arabidopsis GA2OX6, GA2OX2, GA2OX4, GA2OX7, ATGA2OX1, ATGA2OX3, AT3G47190, GA2OX8, AT5G58660

## Comment
- GA 2-oxidase (2-oxoglutarate dependent dioxygenases)
- Ref:1. Plant Cell Physiol. 41(3): 251-257 (2000)
